Slc25a27 (MGI:MGI:1921261)
Organism: Mus musculus
Type: Gene Ontology causal activity model

Annotated activities:
- Slc25a27 acts causally upstream of or within negative regulation of neuron apoptotic process [mutant phenotype: PMID 22956852]
Other statements:
- Slc25a27 (located in mitochondrion (part of brain)) [high throughput direct assay: PMID 14651853]
- Slc25a27 (located in mitochondrion (part of heart)) [high throughput direct assay: PMID 14651853]
- Slc25a27 (located in mitochondrion (part of liver)) [high throughput direct assay: PMID 14651853]
- Slc25a27 (located in mitochondrion (part of metanephros)) [high throughput direct assay: PMID 14651853]
- Slc25a27 (located in mitochondrion (part of neuron; part of brain)) [direct assay: PMID 19646951]
- Slc25a27 (located in mitochondrion) [high throughput direct assay: PMID 18614015]